Regulator: RMC1
Type: protein
Organism: Homo sapiens
Identifier: Q96DM3
Protein name: Regulator of MON1-CCZ1 complex

Targets:
RMC1 is a component of MON1-CCZ1 guanyl-nucleotide exchange factor complex, MON1A variant (complex). PMID 33144569
RMC1 is a component of MON1-CCZ1 guanyl-nucleotide exchange factor complex, MON1B variant (complex). PMID 33144569
RMC1 is a component of MON1-CCZ1B guanyl-nucleotide exchange factor complex, MON1A variant (complex). PMID 33144569
RMC1 is a component of MON1-CCZ1B guanyl-nucleotide exchange factor complex, MON1B variant (complex). PMID 33144569